Organism: Bacillus subtilis subsp. subtilis str. 168
Source: RegPrecise 3
Regulator type: RNA regulatory element
Size: 3 genes in 2 operons
Method: comparative genomics reconstruction; positions are relative to the first gene's start codon

Regulated operons:
Operon ktrA-ktrB
  Element: CTCTTTTACCGCTTA... at -220 (score 87.7)
  ktrA (BSU31090): Potassium uptake protein, integral membrane component, KtrA
  ktrB (BSU31100): Potassium uptake protein, integral membrane component, KtrB
Operon ydaO
  Element: AAAACAAATCGCTTA... at -339 (score 103.5)
  ydaO (BSU04320): Putative metabolite transporter, COG0531

Regulon: ydaO-yuaA regulon
Biological process: Cell wall metabolism; Osmotic stress response
Regulator family: RF00379
Regulog: ydaO-yuaA - Bacillales
